Organism: Homo sapiens
Source: PhosphoSitePlus regulatory sites

Modified sites with a known effect (2):
- S67 phosphorylation: KGQKYFDsGDYNMAK | domain Endosulfine | function: molecular association, regulation; enzymatic activity, inhibited | process: cell cycle regulation | protein binding: PPP2CA (induced) | PMID 24391510; 27889260; 32085646
- S109 phosphorylation: DLPQRKSsLVTSKLA | domain Endosulfine | function: molecular association, regulation; protein conformation | protein binding: SNCA (disrupted) | note: membrane binding | PMID 18973346

Protein: ENSA (endosulfine alpha)
Protein type: Inhibitor; Protein phosphatase, regulatory subunit
UniProt: O43768
